5-carboxymethyl-2-hydroxymuconate Delta-isomerase
EC 5.3.3.10
Class: Isomerases > Intramolecular oxidoreductases > Transposing C=C bonds
Systematic name: 5-carboxymethyl-2-hydroxymuconate Delta2,Delta4-2-oxo,Delta3-isomerase
Also called: CHM isomerase; 5-carboxymethyl-2-hydroxymuconic acid isomerase

Reaction
- 5-carboxymethyl-2-hydroxymuconate = (3E,5R)-5-carboxy-2-oxohept-3-enedioate

Reactions in KEGG
- 4-Carboxy-2-oxo-3-hexenedioate <=> (1E,3E)-4-Hydroxybuta-1,3-diene-1,2,4-tricarboxylate (R04482)
- 5-Carboxymethyl-2-hydroxymuconate <=> 5-Carboxy-2-oxohept-3-enedioate (R04379)

Substrates
- 5-carboxymethyl-2-hydroxymuconate

Products
- (3E,5R)-5-carboxy-2-oxohept-3-enedioate

Pathways
- Tyrosine metabolism (map00350)
- Metabolic pathways (map01100)
- Microbial metabolism in diverse environments (map01120)

Comment
- Part of the homoprotocatechuate degradation pathway in Escherichia coli C.

Orthologs
- 5-carboxymethyl-2-hydroxymuconate isomerase (hpaF, hpcD, K01826)

History
- EC 5.3.3.10 created 1984

References
- Garrido-Peritierra A and Cooper RA. Identification and purification of distinct isomerase and decarboxylase enzymes involved in the 4-hydroxyphenylacetate catabolic pathway of Escherichia coli. Eur J Biochem 117:581-4 (1981) PMID:7026235
- Johnson WH Jr et al. Stereochemical studies of 5-(carboxymethyl)-2-hydroxymuconate isomerase and 5-(carboxymethyl)-2-oxo-3-hexene-1,6-dioate decarboxylase from Escherichia coli C: mechanistic and evolutionary implications. J Am Chem Soc 117:8719-8726 (1995)
